Zswim1 (MGI:MGI:1919221)
Organism: Mus musculus
Type: Gene Ontology causal activity model

Annotated activities:
- Zswim1 has no recorded molecular function [no data found: GO_REF:0000015]
- Zswim1 has no recorded biological process [no data found: GO_REF:0000015]
Other statements:
- Zswim1 (located in nucleus) [direct assay: PMID 11555636]